Benzylisoquinoline alkaloid biosynthetic pathway in California poppy
Mining of the Uncharacterized Cytochrome P450 Genes Involved in Alkaloid Biosynthesis in California Poppy Using a Draft Genome Sequence. Kentaro Hori, et al. Plant Cell Physiol. 2018 Feb;59(2):222-233. PMC5913652, Fig. 1

Benzylisoquinoline alkaloid biosynthetic pathway in California poppy. Solid arrows indicate pathways in which biosynthetic enzyme genes have been identified. Dotted arrows indicate proposed pathways. BBE, berberine bridge enzyme; CYP719A2, stylopine synthase; CYP719A3, stylopine/canadine synthase; CYP719A5, cheilanthifoline synthase; DB10H, dihydrobenzophenanthridine alkaloid 10-hydroxylase; DB12H, dihydrobenzophenanthridine alkaloid 12-hydroxylase; DBOX, dihydrobenzophenanthridine alkaloid oxidase; MSH, N-methylstylopine hydroxylase; OMT, O-methyltransferase; 7OMT, reticuline 7-O-methyltransferase; P450, cytochrome P450; P6H, protopine 6-hydroxylase; SOMT, scoulerine 9-O-methyltransferase; TNMT, tetrahydroprotoberberine N-methyltransferase; SR, sanguinarine reductase.
